Organism: Bacillus cereus (strain B4264)

Sub-pathway: CTP from UDP
Step 2 of 2: CTP synthase, gene pyrG (BCB4264_A5461), UniProt B7HFN6, EC 6.3.4.2
  UTP + L-glutamine + ATP + H2O = CTP + L-glutamate + ADP + phosphate + 2 H(+) [RHEA:26426]
  L-glutamine + H2O = L-glutamate + NH4(+) [RHEA:15889]
  UTP + NH4(+) + ATP = CTP + ADP + phosphate + 2 H(+) [RHEA:16597]
  Regulation: Allosterically activated by GTP, when glutamine is the substrate; GTP has no effect on the reaction when ammonia is the substrate. The allosteric effector GTP functions by stabilizing the protein conformation that binds the tetrahedral intermediate(s) formed during glutamine hydrolysis. Inhibited by the product CTP, via allosteric rather than competitive inhibition.
  Function: Catalyzes the ATP-dependent amination of UTP to CTP with either L-glutamine or ammonia as the source of nitrogen. Regulates intracellular CTP levels through interactions with the four ribonucleotide triphosphates.
  Evidence for the pathway: by sequence model

Pathway: CTP biosynthesis via de novo pathway (pyrimidine metabolism) in Bacillus cereus (strain B4264).
